Stress signalling to fungal SAPK pathways
Stress signalling to fungal stress-activated protein kinase pathways. Deborah A Smith, et al. FEMS Microbiol Lett. 2010 May;306(1):1-8. PMC3644883, F1

Stress signalling to fungal SAPK pathways. Relay of stress signals to the SAPK pathways in Saccharomyces cerevisiae, Schizosaccharomyces pombe and Candida albicans. Core components of the SAPK pathways are shown in red. Proteins involved in two-component-related signalling are shown in blue and those involved in Sho1-branch signalling in green. Candida albicans homologues of proteins that are involved in SAPK activation in S. cerevisiae, but not in C. albicans, are shown in grey. Only those pathways that have been shown to regulate SAPK phosphorylation are shown, with the exception of the second, uncharacterized, osmotic stress-signalling pathway in C. albicans, which is indicated by a dashed line. It is currently unknown how TORC1 and Gad8 regulate Pyp2 levels and hence this is also represented by a dashed line. As, arsenite stress; Hs, heat stress; Os, osmotic stress; Ox, oxidative stress; Wa, weak acid; MG, methylglyoxyl; Hm, heavy metals and Ns, nutrient stress.

Automatic matches of the figure's words to Homo sapiens gene names (unchecked): MAP2K4, MAP2K7, MAP2K3, IGF2R, MAP2K6, NAA30, MAPKAP1, MAP2K5, CRTC1, CRISP2, STK24, CHEK1, MAPK9, BUB1B
